1,2-(9Z,12Z,15Z-octadecatrienoyl)-sn-glycero-3-phosphocholine (cpd21746) in ModelSEED biochemistry

formula C44H76NO8P, charge 0, mass 777.0; SMILES CC/C=C\C/C=C\C/C=C\CCCCCCCC(=O)OC[C@H](COP(=O)([O-])OCC[N+](C)(C)C)OC(=O)CCCCCCC/C=C\C/C=C\C/C=C\CC; InChIKey XXKFQTJOJZELMD-JICBSJGISA-N

Synonyms: (2R)-2,3-bis{[(9Z,12Z,15Z)-octadeca-9,12,15-trienoyl]oxy}propyl 2-(trimethylazaniumyl)ethyl phosphate; 1,2-di-(9Z,12Z,15Z-octadecatrienoyl)-sn-glycero-3-phosphocholine; 1-18:3-2-18:3-phosphatidylcholine; 1-18:3-2-18:3-sn-glycerol-3-phosphocholine; 1-alpha-linolenoyl-2-alpha-linolenoyl-phosphatidylcholine; 18:3-18:3-PC; GPCho(18:3/18:3); GPCho(18:3n3/18:3n3)

MetaCyc 1-183-2-183-SN-GLYCEROL-PHOSPHOCHOLINE; ChEBI 86161

Formed in:
- H2O [inside] + ATP [inside] + 1,2-(9Z,12Z,15Z-octadecatrienoyl)-sn-glycero-3-phosphocholine [inside] => ADP [inside] + Phosphate [inside] + H+ [inside] + 1,2-(9Z,12Z,15Z-octadecatrienoyl)-sn-glycero-3-phosphocholine [outside] (rxn18189, EC 3.6.3.1)
- 1-18:3-2-18:2-phosphatidylcholine <=> 2 H+ + 1,2-(9Z,12Z,15Z-octadecatrienoyl)-sn-glycero-3-phosphocholine (rxn22844, EC 1.14.99.-)
- 1-(9Z,12Z-octadecadienoyl)-2-(9Z,12Z,15Z-octadecatrienoyl)-sn-glycero-3-phosphocholine <=> 2 H+ + 1,2-(9Z,12Z,15Z-octadecatrienoyl)-sn-glycero-3-phosphocholine (rxn22845, EC 1.14.99.-)
- O2 + 2 H+ + 1-(9Z,12Z-octadecadienoyl)-2-(9Z,12Z,15Z-octadecatrienoyl)-sn-glycero-3-phosphocholine + 2 FERROCYTOCHROME-B5 <=> 2 H2O + 1,2-(9Z,12Z,15Z-octadecatrienoyl)-sn-glycero-3-phosphocholine + 2 FERRICYTOCHROME-B5 (rxn41503)
- O2 + 2 H+ + 1-18:3-2-18:2-phosphatidylcholine + 2 FERROCYTOCHROME-B5 <=> 2 H2O + 1,2-(9Z,12Z,15Z-octadecatrienoyl)-sn-glycero-3-phosphocholine + 2 FERRICYTOCHROME-B5 (rxn47818)
- S-Adenosyl-L-methionine + 1,2-di-(9Z,12Z,15Z-octadecatrienoyl)-sn-glycero-3-phospho-N,N-dimethylethanolamine <=> S-Adenosyl-homocysteine + H+ + 1,2-(9Z,12Z,15Z-octadecatrienoyl)-sn-glycero-3-phosphocholine (rxn56988)
Consumed in:
- 1,2-(9Z,12Z,15Z-octadecatrienoyl)-sn-glycero-3-phosphocholine + 1-14:0-2-lysophosphatidylcholine <=> 1-(9Z,12Z,15Z-octadecatrienoyl)-sn-glycero-3-phosphocholine + 1-tetradecanoyl-2-(9Z,12Z,15Z-octadecatrienoyl)-sn-glycero-3-phosphocholine (rxn56330)